Category: Cells of hematopoietic origin
Organism: Homo sapiens
Source: UniProt tissue, tissue

Members (7):
1. DDR1, HCLS1, NCKAP1L, NHERF4, NRROS, PLK3, SNX27